Pathway figure: Major components of the PI3K pathway in B cells discussed in this review
Paper: The phosphoinositide 3-kinase signaling pathway in normal and malignant B cells: activation mechanisms, regulation and impact on cellular functions. Samantha D. Pauls, et al. Front Immunol. 2012;3:224. PMC3414724, F1
Possible Homo sapiens genes, matched automatically to the figure's text: BCR, CD19, PI3, PTEN, LYN, SYK

Caption: Major components of the PI3K pathway in B cells discussed in this review. PI3K pathway activation via B cell antigen receptor is depicted schematically. Lyn and Syk are recruited to the engaged BCR where they are activated by phosphorylation and initiate the downstream signaling cascade. Class I PI3K such as p110δ or p110α binds phosphorylated CD19 and catalyzes the production of PIP3. Alternative PI3K recruitment mechanisms not shown include binding to BCAP, TC21, or IRS-2/IL-4R. Several PH domain-containing signaling proteins bind to PIP3 including enzymes such as Btk and Akt and adaptor proteins such as Bam32. PIP3 levels are down-regulated by phosphatases PTEN and SHIP. PTEN directly opposes the PI3K reaction while SHIP, classically activated downstream of FcγRIIB co-aggregation with the BCR, produces a novel second messenger PI(3,4)P2 which can recruit its own set of PH domain proteins. Recruited PI-binding proteins are enzymatically activated and/or serve to form membrane-associated protein complexes that regulate downstream signaling and cytoskeletal rearrangement.
